Transcription factor: Pygo2 (pygopus 2)
Species: Mus musculus
Database: TRRUST v2
Content: regulatory links found by sentence-based text mining and checked by hand

Targets, direction not stated (1):
- Pax6 (paired box 6): PMID 17428831
